Pathway: N-acetylmuramate degradation
Organism: Salmonella typhi

Class: Amino-sugar metabolism

Member: N-acetylmuramic acid 6-phosphate etherase, gene murQ (STY2817), UniProt Q8Z4L2, EC 4.2.1.126
  N-acetyl-D-muramate 6-phosphate + H2O = N-acetyl-D-glucosamine 6-phosphate + (R)-lactate [RHEA:26410]
  Evidence for the pathway: by sequence model
